Organism: Flavobacterium johnsoniae (strain ATCC 17061 / DSM 2064 / JCM 8514 / BCRC 14874 / CCUG 350202 / NBRC 14942 / NCIMB 11054 / UW101) (Cytophaga johnsonae)

Sub-pathway: N(2)-acetyl-L-ornithine from L-glutamate
Step 3 of 4: N-acetyl-gamma-glutamyl-phosphate reductase, gene argC (Fjoh_3434), UniProt A5FEC6, EC 1.2.1.38
  N-acetyl-L-glutamate 5-semialdehyde + phosphate + NADP(+) = N-acetyl-L-glutamyl 5-phosphate + NADPH + H(+) [RHEA:21588]
  Location: Cytoplasm
  Function: Catalyzes the NADPH-dependent reduction of N-acetyl-5-glutamyl phosphate to yield N-acetyl-L-glutamate 5-semialdehyde.
  Evidence for the pathway: by sequence model

Pathway: L-arginine biosynthesis (amino-acid biosynthesis) in Flavobacterium johnsoniae (strain ATCC 17061 / DSM 2064 / JCM 8514 / BCRC 14874 / CCUG 350202 / NBRC 14942 / NCIMB 11054 / UW101) (Cytophaga johnsonae).
